Class: G protein-coupled receptor

Ligands:
Endogenous: histamine (agonist, full agonist; pKi 7.1-7.8; mouse; PMID 12706455, 15341517)
Endogenous: histamine (agonist, full agonist; pKi 7.8-8.3; human; PMID 10869375, 11284713, 11090094, 12393057, 11179434, 14640553)
Endogenous: histamine (agonist, full agonist; pKi 7.2-7.9; rat; PMID 10869375, 11162480, 11090094)
Approved drug: clozapine (antagonist; pKi 5.8; rat; PMID 10869375)
Approved drug: pitolisant (antagonist, selective; pKi 8.1-8.6; human; PMID 26084539, 19329325)
(R)-α-methylhistamine (agonist, full agonist; pKi 8.4-9.2; human; PMID 10869375, 11284713, 11714875, 11090094, 12393057, 11179434)
(R)-α-methylhistamine (agonist, full agonist; pKi 8.4; mouse; PMID 12706455)
(R)-α-methylhistamine (agonist, full agonist; pKi 8.0-8.7; rat; PMID 10869375, 11090094, 12393057)
(S)-α-methylhistamine (agonist, full agonist; pKi 6.6; rat; PMID 12393057)
(S)-α-methylhistamine (agonist, full agonist; pKi 7.6; human; PMID 12393057)
N-α-methylhistamine (agonist, full agonist; pKi 9.0; mouse; PMID 12706455)
N-[3H]α-methylhistamine (agonist, full agonist; pKd 9.0; mouse; PMID 12706455)
N-[3H]methylhistamine (agonist, full agonist; pKd 9.1; human; PMID 11179434)
N-[3H]methylhistamine (agonist, full agonist; pKd 9.1; rat; PMID 10869375)
N-methylhistamine (agonist, full agonist; pKi 8.8; rat; PMID 10869375)
N-methylhistamine (agonist, full agonist; pKi 8.6-9.3; human; PMID 10869375, 11284713, 11179434)
GR 175737 (agonist, partial agonist; pKi 8.3; rat; PMID 12393057)
GR 175737 (agonist, partial agonist; pKi 8.6; human; PMID 12393057)
GSK-189254 (agonist, inverse agonist, selective; pKi 9.7; human; PMID 17327487)
MK-0249 (agonist, inverse agonist, selective; pKi 8.8; human; PMID 18598020)
ST-1006 (agonist; pKi 6.3; human; PMID 26084539)
SUVN-G3031 (agonist, inverse agonist; pKi 8.1; human; PMID 30629436)
VUF 5207 (agonist, full agonist; pKi 7.8; human; PMID 11714875)
VUF 8328 (agonist, partial agonist; pKi 8.5; human; PMID 11714875)
VUF15000 (agonist; pKi 8.4; human; PMID 30735597)
[3H](R)-α-methylhistamine (agonist, full agonist; pKd 9.2; human; PMID 11179434)
[3H]histamine (agonist, full agonist; pKd 8.0; human; PMID 11179434, 11179435)
cipralisant (agonist, full agonist; pKi 9.5; rat; PMID 12393057)
cipralisant (agonist, full agonist; pKi 8.6; human; PMID 12393057)
compound 3a [PMID: 18606542] (agonist, inverse agonist; pKi 8.4; human; PMID 18606542)
dimaprit (agonist, full agonist; pKi 6.1; human; PMID 11179434)
imbutamine (agonist, full agonist; pKi 8.4; human; PMID 14640553)
imetit (agonist, full agonist; pKi 8.8-9.7; mouse; PMID 12706455, 15341517)
imetit (agonist, full agonist; pKi 8.8-9.7; human; PMID 10869375, 11284713, 11714875, 12393057, 11179434)
imetit (agonist, full agonist; pKi 9.0-9.7; rat; PMID 10869375, 11162480, 12393057)
immepip (agonist, full agonist; pKi 9.8; mouse; PMID 12706455)
immepip (agonist, full agonist; pKi 8.8-9.7; human; PMID 10869375, 11284713, 12393057, 11179434, 14640553)
immepip (agonist, full agonist; pKi 8.8-8.9; rat; PMID 10869375, 12393057)
immethridine (agonist, full agonist, selective; pKi 9.1; human; PMID 15115383)
impentamine (agonist, full agonist; pKi 8.3; human; PMID 14640553)
impromidine (agonist, partial agonist; pKi 7.2; human; PMID 11179434)
iodoproxyfan (agonist, full agonist; pKi 9.6; rat; PMID 12393057)
iodoproxyfan (agonist, full agonist; pKi 10.0; human; PMID 12393057)
methimepip (agonist, full agonist, selective; pKi 9.0; human; PMID 15771452)
proxyfan (agonist, full agonist; pKi 8.3; human; PMID 12393057)
proxyfan (agonist, full agonist; pKi 8.0-8.5; rat; PMID 11162480, 12393057)
proxyfan (agonist, full agonist; pKi 8.2-8.5; mouse; PMID 15341517)
A-304121 (antagonist; pKi 6.1; human; PMID 12606603, 15294456)
A-304121 (antagonist; pKi 8.6; rat; PMID 12606603, 15294456)
A-317920 (antagonist; pKi 9.2; rat; PMID 12606603, 15294456)
A-317920 (antagonist; pKi 7.0; human; PMID 12606603, 15294456)
A-349821 (antagonist, inverse agonist; pKi 9.4; human; PMID 15294456)
A-349821 (antagonist, inverse agonist; pKi 8.8; rat; PMID 15294456)
A331440 (antagonist, selective; pKi 8.5; human; PMID 15033391)
ABT-239 (antagonist, inverse agonist; pKi 9.4; human; PMID 15608078)
ABT-239 (antagonist, inverse agonist; pKi 8.9; rat; PMID 15608078)
FUB 349 (antagonist; pKi 7.9; rat; PMID 11090094)
FUB 349 (antagonist; pKi 8.7; human; PMID 11090094)
FUB 349 (antagonist; pKi 7.6-7.8; mouse; PMID 15341517)
FUB 465 (antagonist; pKi 6.4-6.9; rat; PMID 11162480)
GSK334429 (antagonist, selective; pKi 9.5-9.9; human; PMID 21062081, 25218907)
GT2394 (antagonist; pKi 7.7; rat; PMID 12393057)
GT2394 (antagonist; pKi 6.4; human; PMID 12393057)
INCB-38579 (antagonist; pKi 6.4; human; PMID 26084539)
JB 98064 (antagonist; pKi 7.3; human; PMID 12393057)
JB 98064 (antagonist; pKi 7.0; rat; PMID 12393057)
JNJ-39758979 (antagonist; pKi 6.0; human; PMID 26084539)
JNJ-5207852 (antagonist; pKi 9.2; human; PMID 12930154)
MK-0249 (antagonist, selective; pKi 8.2; human; PMID 26084539)
PF-03654746 (antagonist; pKi 8.6; human; PMID 21928839)
PF-03654746 (antagonist; pKi 7.4; mouse; PMID 21928839)
ST-1478 (antagonist; pKi 8.3; human; PMID 33460688)
ST-1505 (antagonist; pKi 8.2; human; PMID 33460688)
UCL-2138 (antagonist; pKi 7.6; human; PMID 11179434)
VUF 4904 (antagonist; pKi 7.9; human; PMID 11714875)
VUF14738 (antagonist; pKi 7.3; human; PMID 29470065)
VUF14862 (antagonist; pKi 7.7; human; PMID 29470065)
VUF26063 (antagonist; pKi 9.3; human; PMID 40568883)
[123I]iodoproxyfan (antagonist; pKd 10.2; human; PMID 11090094)
[123I]iodoproxyfan (antagonist; pKd 10.3; rat; PMID 11090094)
[125I]iodophenpropit (antagonist; pKd 9.2; rat; PMID 7834183)
adriforant (antagonist; pKi 6.7; human; PMID 26084539)
burimamide (antagonist; pKi 7.1; human; PMID 11714875, 11179434)
burimamide (antagonist; pKi 7.3; rat; PMID 11714875)
ciproxifan (antagonist; pKi 8.4-9.3; rat; PMID 12606603, 15294456, 11162480, 11090094, 12393057)
ciproxifan (antagonist, selective; pKi 6.7-7.3; human; PMID 12606603, 15294456, 11284713, 11090094, 12393057, 26084539)
ciproxifan (antagonist; pKi 9.1-9.4; mouse; PMID 15341517)
clobenpropit (antagonist, selective; pKi 8.4-9.4; human; PMID 12606603, 10869375, 11284713, 11714875, 11090094, 12393057, 11179434)
clobenpropit (antagonist; pKi 8.9-9.8; rat; PMID 12606603, 10869375, 11714875, 11162480, 11090094, 12393057)
clobenpropit (antagonist; pKi 9.5; mouse; PMID 12706455)
conessine (antagonist, selective; pKi 8.3; human; PMID 26084539)
enerisant (antagonist, inverse agonist, selective; pKi 8.8; human; PMID 32862143)
enerisant (antagonist, inverse agonist; pKi 8.1; rat; PMID 32862143)
impentamine (antagonist; pKi 8.3; rat; PMID 11714875)
impentamine (antagonist; pKi 8.3; human; PMID 11714875)
iodophenpropit (antagonist; pKi 8.8-9.1; rat; PMID 11714875, 12393057)
iodophenpropit (antagonist, non-selective; pKi 8.2-8.7; human; PMID 11714875, 12393057)
proxyfan (antagonist; pKi 8.5; rat; PMID 11090094)
proxyfan (antagonist; pKi 8.6; human; PMID 11090094)
thioperamide (antagonist; pKi 7.7-8.8; rat; PMID 12606603, 15294456, 10869375, 11714875, 11162480, 11090094, 12393057)
thioperamide (antagonist, selective; pKi 7.1-7.7; human; Selective for H3/H4 compared to H1 and H3.; PMID 12606603, 15294456, 10869375, 11284713, 11714875, 11090094, 12393057)
thioperamide (antagonist; pKi 8.6-8.8; mouse; PMID 15341517)

Target: H3 receptor
Family: Histamine receptors
Genes: human HRH3; mouse Hrh3; rat Hrh3